THF-GLU-N (cpd28218) in ModelSEED biochemistry

formula C19H21N7O5R, charge -1; SMILES *C(=O)CC[C@H](NC(=O)c1ccc(NC[C@H]2CNc3nc(N)[nH]c(=O)c3N2)cc1)C(=O)[O-]

Synonyms: H4PteGlun; THF polyglutamate; THF(glu)n; a tetrahydrofolate; a tetrahydrofolate-glutamate; tetrahydropteroyl polyglutamate

MetaCyc THF-GLU-N

Formed in:
- ADP + Phosphate + FORMYL-THF-GLU-N <=> ATP + Formate + THF-GLU-N (rxn24148, EC 6.3.4.3)
- Glycine + 5-Formiminotetrahydrofolate <=> Formiminoglycine + THF-GLU-N (rxn41061, EC 2.1.2.4)
- UDP-L-Ara4N + FORMYL-THF-GLU-N <=> H+ + UDP-L-Ara4FN + THF-GLU-N (rxn41405, EC 2.1.2.13)
- H2O + dCMP + METHYLENE-THF-GLU-N <=> 5-Hydroxymethyldeoxycytidylate + THF-GLU-N (rxn41931, EC 2.1.2.8)
- H2O + CMP + METHYLENE-THF-GLU-N <=> THF-GLU-N + 5-hydroxymethylcytidine 5'-phosphate (rxn43194, EC 2.1.2.-)
- GAR + FORMYL-THF-GLU-N <=> H+ + N-Formyl-GAR + THF-GLU-N (rxn43869, EC 2.1.2.2)
- FADH2 + 16S-rRNA-uracil1498 + METHYLENE-THF-GLU-N <=> FAD + THF-GLU-N + tRNA-containing-5Me-uridine54 (rxn44298, EC 2.1.1.74)
- H2O + D-Alanine + METHYLENE-THF-GLU-N <=> 2-Methylserine + THF-GLU-N (rxn44339, EC 2.1.2.7)
- dTDP-4-amino-4,6-dideoxy-D-glucose + FORMYL-THF-GLU-N <=> H+ + THF-GLU-N + dTDP-4-formamido-4,6-dideoxy-alpha-D-glucose (rxn44378)
- AICAR + FORMYL-THF-GLU-N <=> FAICAR + THF-GLU-N (rxn44635, EC 2.1.2.3)
- Homocysteine + 5-METHYL-THF-GLU-N <=> L-Methionine + THF-GLU-N (rxn45139, EC 2.1.1.13)
- H2O + 3-Methyl-2-oxobutanoate + METHYLENE-THF-GLU-N <=> 2-Dehydropantoate + THF-GLU-N (rxn46788)
- FORMYL-THF-GLU-N + L-methionyl-tRNAfmet <=> H+ + THF-GLU-N (rxn46982, EC 2.1.2.9)
- NADPH + H+ + dUMP + METHYLENE-THF-GLU-N <=> NADP + dTMP + THF-GLU-N (rxn47037, EC 2.1.1.148)
- H+ + 3-Methylthiopropionate + 5-METHYL-THF-GLU-N <=> DMSP + THF-GLU-N (rxn47120, EC 2.1.1.269)
- H2O + NADP + FORMYL-THF-GLU-N <=> NADPH + CO2 + H+ + THF-GLU-N (rxn47501, EC 1.5.1.6)
- L-Glutamate + 5-Formiminotetrahydrofolate <=> N-Formimino-L-glutamate + THF-GLU-N (rxn47589, EC 2.1.2.5)
- H2O + FORMYL-THF-GLU-N <=> Formate + H+ + THF-GLU-N (rxn48075, EC 3.5.1.10)
- N5-hydroxy-L-ornithine + FORMYL-THF-GLU-N <=> N5-formyl-N5-hydroxy-L-ornithine + THF-GLU-N (rxn48439)
- H+ + 5-METHYL-THF-GLU-N + cob(I)alamin-[methionine synthase] <=> METHIONINE-SYNTHASE-METHYLCOBALAMIN + THF-GLU-N (rxn57070)
- dTDP-3-amino-3,6-dideoxy-alpha-D-galactopyranose + FORMYL-THF-GLU-N <=> H+ + THF-GLU-N + dTDP-3-deoxy-3-formamido-alpha-D-fucose (rxn57090)
- 4-amino-4,6-dideoxy-D-mannose + FORMYL-THF-GLU-N <=> H+ + THF-GLU-N + GDP-N-formyl-alpha-D-perosamine (rxn58600)
- H+ + 16S-rRNA-uracil1498 + METHYLENE-THF-GLU-N + NADH-P-OR-NOP <=> NAD-P-OR-NOP + THF-GLU-N + tRNA-containing-5Me-uridine54 (rxn60020)
- FORMYL-THF-GLU-N + 3-aminosalicyl-[AntG acyl-carrier protein] <=> THF-GLU-N + 3-formamidosalicyl-[AntG acyl-carrier protein] (rxn60323)
- FORMYL-THF-GLU-N + UDP-2-acetamido-4-amino-2,4,6-trideoxy-alpha-D-galactose <=> H+ + THF-GLU-N + UDP-2-acetamido-4-formamido-2,4,6-trideoxy-alpha-D-galactose (rxn60493)
- L-Glutamate + N5-Formyl-THF-Glu-N <=> H+ + N-formyl-L-glutamate + THF-GLU-N (rxn60562)
- ATP + L-Glutamate + THF-GLU-N <=> ADP + Phosphate + THF-GLU-N (rxn60832)
Consumed in:
- 3-O-Methylgallate + THF-GLU-N <=> Gallate (rxn40901, EC 2.1.1.341)
- AMINOMETHYLDIHYDROLIPOYL-GCVH + THF-GLU-N <=> NH3 + DIHYDROLIPOYL-GCVH (rxn41294, EC 2.1.2.10)
- NADP + THF-GLU-N <=> NADPH + H+ + DIHYDROFOLATE-GLU-N (rxn41508, EC 1.5.1.3)
- 2 H2O + THF-GLU-N <=> 2 L-Glutamate + Tetrahydrofolate (rxn41933, EC 3.4.19.9)
- (+)-sesamin + THF-GLU-N <=> (+)-demethylpiperitol (rxn42658, EC 2.1.5.1)
- 3-Methylthiopropionate + THF-GLU-N <=> 3-mercaptopropanoic acid (rxn42711)
- Methylated-corrinoid-Fe-S-Proteins + THF-GLU-N <=> H+ + MTAC (rxn42894, EC 2.1.1.258)
- NAD + Glycine + THF-GLU-N <=> NADH + CO2 + NH3 (rxn43154)
- THF-GLU-N + (+)-demethylpiperitol <=> (+)-didemethylpinoresinol (rxn45079)
- H+ + Dimethylglycine + ETF-Oxidized + THF-GLU-N <=> Sarcosine + ETF-Reduced (rxn45098, EC 1.5.8.4)
- Vanillate + THF-GLU-N <=> Protocatechuate (rxn45294)
- Trimethylsulfonium + THF-GLU-N <=> H+ + Methyl sulfide (rxn45507, EC 2.1.1.19)
- Formaldehyde + THF-GLU-N <=> H2O (rxn45552)
- Syringic acid + THF-GLU-N <=> 3-O-Methylgallate (rxn46565)
- ATP + Formate + THF-GLU-N <=> ADP + Phosphate (rxn46861, EC 6.3.4.3)
- 3 H+ + Sarcosine + 2 ETF-Oxidized + THF-GLU-N <=> Glycine + 2 ETF-Reduced (rxn48169, EC 1.5.8.-)
- L-Serine + THF-GLU-N <=> H2O + Glycine (rxn48466, EC 2.1.2.1)
- THF-GLU-N + a [methyl-Co(III) quaternary-amine-specific corrinoid protein] <=> H+ + a [Co(I) quaternary-amine-specific corrinoid protein] (rxn57477)
- THF-GLU-N + a [methyl-Co(III) glycine betaine-specific corrinoid protein] <=> H+ + a [Co(I) glycine betaine-specific corrinoid protein] (rxn57813)
- THF-GLU-N + a [methyl-Co(III) methoxylated-aromatic-compound-specific corrinoid protein] <=> H+ + a [Co(I) methoxylated-aromatic-compound-specific corrinoid protein] (rxn58060)
- O2 + Dimethylglycine + THF-GLU-N <=> H2O2 + Sarcosine (rxn58780)
- H+ + Sarcosine + ETF-Oxidized + THF-GLU-N <=> Glycine + ETF-Reduced (rxn59077)
- H2O + THF-GLU-N <=> L-Glutamate + Tetrahydrofolate (rxn59572)
- O2 + Sarcosine + THF-GLU-N <=> H2O2 + Glycine (rxn59979)